Endoribonucleases
Organism: Homo sapiens
Source: HGNC, mainclass

Members (19):
AGO2, ALDOC, APEX1, CPSF3, DICER1, DIS3, DROSHA, ELAC1, ELAC2, ENDOU, ERN1, FCF1, G3BP1, NOB1, PPP1R8, RNASEL, SMG6, SWT1, TSNAX